Organism: Rattus norvegicus

Receptors in cell-cell communication lists:
Ddr1 (Epithelial discoidin domain-containing receptor 1): listed by ConnectomeDB2025; inferred from the human pair; PMID 9659900
Ddr2: listed by ConnectomeDB2025; inferred from the human pair; PMID 9659900
Itga2: listed by ConnectomeDB2025; inferred from the human pair; PMID 14970208
Itgb1 (Integrin beta-1): listed by ConnectomeDB2025; inferred from the human pair; PMID 14970208
Sdc3 (Syndecan-3): listed by ConnectomeDB2025; PMID 11751872

Ligand: Col5a1
Protein name: Collagen alpha-1(V) chain